A KEGG ortholog group

## Pathways
- Rap1 signaling pathway (map04015)
- Axon regeneration (map04361)
- Cadherin signaling (map04519)

The ortholog described above: Ena/VASP-like protein
KEGG ortholog K23487
Symbol: EVL

## Genes in model organisms
- Homo sapiens (human): EVL
- Mus musculus (house mouse): Evl
- Caenorhabditis elegans (nematode): unc-34
- Rattus norvegicus (rat): Evl
- Danio rerio (zebrafish): evlb, evla

## References
- Gertler FB et al. Mena, a relative of VASP and Drosophila Enabled, is implicated in the control of microfilament dynamics. Cell 87:227-39 (1996) PMID:8861907
